MNXR204676: reaction in the MetaNetX namespace

Reaction: Hexanoyl-ACP (n-C6:0ACP) + NADP(+) = trans-Hex-2-enoyl-[acyl-carrier protein] + NADPH
Not balanced or not checked.
Compounds:
- Hexanoyl-ACP (n-C6:0ACP) (MNXM1564012; vmhM:hexACP), C17H31N2O8PS*, charge -1, SMILES [*]OP(=O)([O-])OCC(C)(C)C(O)C(=O)NCCC(=O)NCCSC(=O)CCCCC
- NADP(+) (MNXM5; chebi:58349), C21H25N7O17P3, charge -3, SMILES NC(=O)C1=CC=C[N+]([C@@H]2O[C@H](COP(=O)([O-])OP(=O)([O-])OC[C@H]3O[C@@H](N4C=NC5=C4N=CN=C5N)[C@H](OP(=O)([O-])[O-])[C@@H]3O)[C@@H](O)[C@H]2O)=C1
- trans-Hex-2-enoyl-[acyl-carrier protein] (MNXM1564107; vmhM:thex2eACP), C17H29N2O8PS*, charge -1, SMILES [*]OP(=O)([O-])OCC(C)(C)C(O)C(=O)NCCC(=O)NCCSC(=O)/C=C/CCC
- NADPH (MNXM738702; chebi:57783), C21H26N7O17P3, charge -4, SMILES NC(=O)C1=CN([C@@H]2O[C@H](COP(=O)([O-])OP(=O)([O-])OC[C@H]3O[C@@H](N4C=NC5=C4N=CN=C5N)[C@H](OP(=O)([O-])[O-])[C@@H]3O)[C@@H](O)[C@H]2O)C=CC1

The same reaction in each source database:
- VMH EAR60y: Nicotinamide adenine dinucleotide phosphate - reduced + h + trans-Hex-2-enoyl-[acyl-carrier protein] => Nicotinamide adenine dinucleotide phosphate + Hexanoyl-ACP (n-C6:0ACP)
